MNXR197077: reaction in the MetaNetX namespace

Reaction: 2,3',4,6-tetrahydroxybenzophenone (MNXM3153) + a reduced flavin (MNXM728238) + O2 (MNXM735438) = an oxidized flavin (MNXM729100) + 1,3,5-trihydroxyxanthone (MNXM7964) + 2 H2O (WATER)
Not balanced or not checked.
Compounds:
- 2,3',4,6-tetrahydroxybenzophenone (MNXM3153; chebi:77647), C13H9O5, charge -1, SMILES O=C(C1=CC(O)=CC=C1)C1=C(O)C=C(O)C=C1[O-]
- a reduced flavin (MNXM728238; chebi:62787), C12H11N4O2*, charge 0, SMILES [*]N1C2=CC(C)=C(C)C=C2NC2=C1NC(=O)NC2=O
- O2 (MNXM735438; chebi:15379), O2, charge 0, SMILES O=O
- an oxidized flavin (MNXM729100; chebi:60531), C12H8N4O2*, charge -1, SMILES [*]N1C2=CC(C)=C(C)C=C2N=C2C(=O)[N-]C(=O)N=C21
- 1,3,5-trihydroxyxanthone (MNXM7964; chebi:514), C13H8O5, charge 0, SMILES O=C1C2=CC=CC(O)=C2OC2=C1C(O)=CC(O)=C2
- H2O (WATER; mnx:WATER), H2O, charge 0, SMILES [H]O[H]
EC numbers: 1.14.14

The same reaction in each source database:
- MetaCyc RXN-7484: 2,3',4,6-tetrahydroxybenzophenone + a reduced [NADPH-hemoprotein reductase] + dioxygen => 1,3,5-trihydroxyxanthone + an oxidized [NADPH-hemoprotein reductase] + 2 H2O + H+
